Organism: Oryza sativa

Steps (the source gives no order; links and order are inferred where one step's product is used by another):

1. Translation of SPL13
Inputs: SPL13 (RNA)
Outputs: SPL13
Compartment: cytosol
Negative regulators: SPL13 mRNA:miR156
Where:
  SPL13 mRNA:miR156 = complex of miR156, SPL13 (RNA)
  miR156 = any of miR156a, miR156b, miR156c, miR156d, miR156e, miR156f, miR156g, miR156h, miR156i, miR156j, miR156l, miR156k
Leads to: step 2

2. Localization of SPL13
Inputs: SPL13 [cytosol]
Outputs: SPL13 [nucleoplasm]
Leads to: step 3

3. Transcription of SRS5
Inputs: SRS5 gene (LOC4350197)
Outputs: SRS5 mRNA
Compartment: nucleoplasm
Activated by: SPL13
Expression of SRS5 is regulated by SPL13.
PMID: 24764504
Leads to: step 4

4. Translation of SRS5
Inputs: SRS5 mRNA [nucleoplasm]
Outputs: SRS5 (TUBA) [cytoplasmic microtubule]
Expression of SRS5 is regulated by SPL13.
PMID: 24764504

5. Translation of SPL16
Inputs: SPL16 (RNA)
Outputs: SPL16
Compartment: cytosol
Negative regulators: SPL16 mRNA:miR156
Where:
  SPL16 mRNA:miR156 = complex of SPL16 (RNA), miR156
Leads to: step 6

6. Localization of SPL16
Inputs: SPL16 [cytosol]
Outputs: SPL16 [nucleoplasm]
Leads to: step 7

7. Transcription of GW7
Inputs: GW7 gene (LOC4343837)
Outputs: GW7 mRNA
Compartment: nucleoplasm
Negative regulators: SPL16
Leads to: step 8

8. Translation of GW7
Inputs: GW7 mRNA [nucleoplasm]
Outputs: GW7 (Os07g0603300) [plasma membrane]

9. Translation of GRF6
Inputs: GRF6 (RNA)
Outputs: GRF6
Compartment: cytosol
Negative regulators: GRF6 mRNA:miR396b | GRF6 mRNA:miR396d
Where:
  GRF6 mRNA:miR396b = complex of GRF6 (RNA), miR396b
  GRF6 mRNA:miR396d = complex of GRF6 (RNA), miR396d
Leads to: step 10

10. Localization of GRF6
Inputs: GRF6 [cytosol]
Outputs: GRF6 [nucleoplasm]
Leads to: step 13, step 11, step 14, step 15, step 16

11. Transcription of TAW1
Inputs: TAWAWA1 gene (LOC9266624)
Outputs: TAWAWA1 mRNA
Compartment: nucleoplasm
Activated by: GRF6
Leads to: step 12

12. Translation of TAW1
Inputs: TAWAWA1 mRNA
Outputs: TAWAWA1 (G1L5)
Compartment: nucleoplasm

13. Transcription of MADS34
Inputs: MADS34 gene (LOC4334141)
Outputs: MADS34 mRNA
Compartment: nucleoplasm
Activated by: GRF6
Negative regulators: MADS1

14. Transcription of ARF11
Inputs: ARF11 (LOC4337309) (DNA)
Outputs: ARF11 (RNA)
Compartment: nucleoplasm
Activated by: GRF6

15. Transcription of ARF2
Inputs: ARF2 (LOC4326957) (DNA)
Outputs: ARF2 (RNA)
Compartment: nucleoplasm
Activated by: GRF6

16. Transcription of ARF7
Inputs: ARF7 (LOC4329672) (DNA)
Outputs: ARF7 (RNA)
Compartment: nucleoplasm
Activated by: GRF6

17. Translation of GRF4
Inputs: GRF4 (RNA)
Outputs: GRF4
Compartment: cytosol
Negative regulators: GRF4 mRNA:miR396c
Where:
  GRF4 mRNA:miR396c = complex of GRF4 (RNA), miR396c
Leads to: step 18

18. Localization of GRF4
Inputs: GRF4 [cytosol]
Outputs: GRF4 [nucleoplasm]
Leads to: step 19

19. GRF4 and GIF1 (Transcription factor:coactivator) complex formation
Inputs: GRF4 + GIF1
Outputs: GRF4:GIF1
Compartment: nucleoplasm
Where:
  GRF4:GIF1 = complex of GRF4, GIF1

20. Translation of SPL14
Inputs: SPL14 (Os08T0509600) (RNA)
Outputs: IPA1 (SPL14)
Compartment: cytosol
Negative regulators: SPL14 mRNA:miR156
Where:
  SPL14 mRNA:miR156 = complex of SPL14 (Os08T0509600) (RNA), miR156
Leads to: step 21

21. Localization of SPL14
Inputs: IPA1 (SPL14) [cytosol]
Outputs: IPA1 (SPL14) [nucleoplasm]
Leads to: step 22, step 23

22. Transcription of TB1
Inputs: TB1 (DNA)
Outputs: TB1 gene (RNA)
Compartment: nucleoplasm
Activated by: IPA1 (SPL14)
PMID: 25580769

23. Transcription of DEP1
Inputs: DEP1 gene
Outputs: DEP1 mRNA
Compartment: nucleoplasm
Activated by: IPA1 (SPL14)
Negative regulators: ABA [cytosol]
Where:
  ABA = (+)-abscisate
PMID: 24170127, 25580769

24. Transcription of GW2
Inputs: GW2 gene (LOC4328856)
Outputs: GW2 mRNA
Compartment: nucleoplasm
Negative regulators: MADS34
PMID: 28018389
Leads to: step 25

25. Translation of GW2
Inputs: GW2 mRNA [nucleoplasm]
Outputs: GW2 [cytosol]
PMID: 28018389

26. Translation of LAC13
Inputs: LAC13 (RNA)
Outputs: LAC13 (Os05g0458600)
Compartment: cytosol
Negative regulators: LAC13 mRNA:miR397
OsmiR397 regulates OsLAC which is involved in brassinosteroid sensitivity of the plant leading to increase in grain yield.
Where:
  LAC13 mRNA:miR397 = complex of miR397, LAC13 (RNA)
  miR397 = any of miR397a, miR397b

27. BRI1:BAK1 complex formation
Inputs: BAK1 + BRI1
Outputs: BRI1-BAK1 complex
Compartment: plasma membrane
Activated by: GS5 (SCP26) [extracellular region]
With higher expression of GS5, the large amount of GS5 protein on the cell surface occupies the extracellular domain of OsBAK1, preventing it from interacting with OsMSBP1 and keeping it at the plasma membrane, thus facilitating the OsBRI1–OsBAK1 interaction. The OsBRI1–OsBAK1 interaction enhances BR signalling, which promotes mitotic division in the lemma/palea, resulting in wider grains (Xu et al., 2015)
Where:
  BAK1 = any of BAK1 like (LOC_Os04g38480) (OsI_16145), BAK1 like (LOC_Os08g07760), BAK1 like (LOC_Os08g07890) (ORK1)
  BRI1-BAK1 complex = complex of BAK1, BRI1
PMID: 25711711

28. DEP1:RGB1 complex formation
Inputs: DEP1 [cytosol] + RGB1 [plasma membrane]
Outputs: RGB1-DEP1 complex [plasma membrane]
RGB1-DEP1 and RGB1-GGC2 dimers positively regulate grain size, while occupation of RGB1 by the GS3 protein disrupts such function (Sun et al., 2018). Such competitive interactions and antagonistic activities of these proteins play important role in grain size regulation. DEP1 and GGC2, when coupled with RGB1, promote grain length by tail (C-terminal cysteine rich daomain)-mediated signaling. GS3, though having no function in promoting or inhibiting grain size, reduces grain size by blocking the interaction of DEP1 and GGC2 with RGB1 (Sun et al., 2018). The tail-mediated self-degradation of GS3 in the RGB1-GS3 complex provides a dynamic balance between blocking and the DEP1/GGC2–RGB1 interaction. DEP1 and GGC2 function to promote grain length, which is essential for yield increase and GS3 plays a role to keep balance for maintaining fitness in response to natural selection (Sun et al., 2018).
Where:
  RGB1-DEP1 complex = complex of RGB1, DEP1
PMID: 28163581, 29487318

29. GGC2:RGB1 complex formation
Inputs: RGB1 [plasma membrane] + GGC2 (Os08g0456600) [cytosol]
Outputs: RGB1-GGC2 complex [plasma membrane]
RGB1-DEP1 and RGB1-GGC2 dimers positively regulate grain size, while occupation of RGB1 by the GS3 protein disrupts such function (Sun et al., 2018). Such competitive interactions and antagonistic activities of these proteins play important role in grain size regulation. DEP1 and GGC2, when coupled with RGB1, promote grain length by tail (C-terminal cysteine rich daomain)-mediated signaling. GS3, though having no function in promoting or inhibiting grain size, reduces grain size by blocking the interaction of DEP1 and GGC2 with RGB1 (Sun et al., 2018). The tail-mediated self-degradation of GS3 in the RGB1-GS3 complex provides a dynamic balance between blocking and the DEP1/GGC2–RGB1 interaction. DEP1 and GGC2 function to promote grain length, which is essential for yield increase and GS3 plays a role to keep balance for maintaining fitness in response to natural selection (Sun et al., 2018).
Where:
  RGB1-GGC2 complex = complex of RGB1, GGC2 (Os08g0456600)
PMID: 29487318

30. Transcription of GS3
Inputs: GS3 gene (LOC9269602)
Outputs: GS3 mRNA (GS5)
Compartment: nucleoplasm
FZP, an ethylene-responsive transcription factor, regulates grain size by mediating cell proliferation and expansion. fzp-12 mutant (loss of function) produces smaller grains than the wild type. FZP affects grain length and width as well as grain yield via downregulation of GW7, SRS5, GS3, GS5, and GW8 genes in fzp-12 panicles as compared to wild type (Ren et al., 2018).
PMID: 30032251

31. Transcription of GS5
Inputs: GS5 gene (LOC4337873)
Outputs: GS5 mRNA
Compartment: nucleoplasm
FZP, an ethylene-responsive transcription factor, regulates grain size by mediating cell proliferation and expansion. fzp-12 mutant (loss of function) produces smaller grains than the wild type. FZP affects grain length and width as well as grain yield via downregulation of GW7, SRS5, GS3, GS5, and GW8 genes in fzp-12 panicles as compared to wild type (Ren et al., 2018).
PMID: 30032251

32. Transcription of SPL16
Inputs: SPL16 (LOC4346133) (DNA)
Outputs: SPL16 mRNA
Compartment: nucleoplasm
Negative regulators: FZP
FZP, an ethylene-responsive transcription factor, regulates grain size by mediating cell proliferation and expansion. fzp-12 mutant (loss of function) produces smaller grains than the wild type. FZP affects grain length and width as well as grain yield via downregulation of GW7, SRS5, GS3, GS5, and GW8 genes in fzp-12 panicles as compared to wild type (Ren et al., 2018).
PMID: 30032251

33. Expression of FLO2
Inputs: FLO2 gene (LOC4337192)
Outputs: FLO2 (Os04g0645100)
Compartment: nucleoplasm
OsFLO2 play important role in grain development as grain size was significantly reduced in FLO2 mutant lines as compared to the wild type (89% on average), as were both grain weight and grain length (She et al., 2010). Transcript of OsFLO2 was found abundant in immature seeds and mature leaves, but not abundant in panicles before heading, stems, and roots.
PMID: 20889913

34. Expression of GIF1
Inputs: GIF1 gene (LOC4335790) [nucleoplasm]
Outputs: GIF1 (CIN2) [cell wall]
OsGIF1 (GRAIN INCOMPLETE FILLING 1) gene is considered as domestication gene and encodes a cell-wall invertase required for carbon partitioning during early grain-filling. In wild rice, GIF1 is responsible for grain weight reduction. Ectopic expression of GIF1 gene from cultivated rice with 35S or rice Waxy promoter resulted in smaller grains, whereas overexpression of GIF1 driven by its native promoter increased grain production (Wang et al., 2008). Loss of function mutant of the cell wall invertase gene OsGIF1 were hypersusceptible to postharvest fungal pathogens, with decreased levels of sugars and a thinner glume cell wall in comparison with the wild-type. The GIF1 overexpressing plants accumulated higher levels of glucose, fructose and sucrose compared with the wild-type plants (Sun et al., 2014).
PMID: 18820698, 24118770

35. Expression of GW5
Inputs: GW5 gene (LOC4338011) [nucleoplasm]
Outputs: GW5 (Os05g0187500) [plasma membrane]
GW5 preferentially express in developing panicles and the highest levels of GW5 expression were found in young panicles. OsGW5 might be involved in the ubiquitin-proteasome pathway to regulate grain width and weight. GW5 acts upstream of GSK2 to control of grain size and lamina bending. GW5 acts as positive regulator of brassinosterpoid signalling by physically interacting with GSK2 and inhibits its kinase activity towards OsBZR1 and DLT, leading to accumulation of unphosphorylated OsBZR1 and DLT proteins in the nucleus, and influences BR-responsive gene expression, grain size and weight in rice (Liu et al., 2017). Significant negative correlation between grain width and the expression level of GW5 was observed by Liu et al., 2017, which suggest that the expression level of GW5, but not the change in its coding sequence, regulates grain width.
PMID: 18604208, 28394310, 19015668

36. Expression of WRKY78
Inputs: WRKY78 gene (LOC4343736)
Outputs: WRKY78
Compartment: nucleoplasm
OsWRKY78 might play important roles during seed development as seeds from OsWRKY78 RNAi transgenic lines and mutant lines show a shorter length as compared to wild type plants (Zhang et al., 2011). OsWRKY78 participates in stem elongation regulation and seed development, but not in starch regulatory metabolism.
PMID: 21547461

37. Formation of RGB1-GS3 complex
Inputs: GS3 (Os03g0407400) + RGB1
Outputs: RGB1-GS3 complex
Compartment: plasma membrane
RGB1-DEP1 and RGB1-GGC2 dimers positively regulate grain size, while occupation of RGB1 by the GS3 protein disrupts such function (Sun et al., 2018). Such competitive interactions and antagonistic activities of these proteins play important role in grain size regulation. DEP1 and GGC2, when coupled with RGB1, promote grain length by tail (C-terminal cysteine rich daomain)-mediated signaling. GS3, though having no function in promoting or inhibiting grain size, reduces grain size by blocking the interaction of DEP1 and GGC2 with RGB1 (Sun et al., 2018). The tail-mediated self-degradation of GS3 in the RGB1-GS3 complex provides a dynamic balance between blocking and the DEP1/GGC2–RGB1 interaction. DEP1 and GGC2 function to promote grain length, which is essential for yield increase and GS3 plays a role to keep balance for maintaining fitness in response to natural selection (Sun et al., 2018).
Where:
  RGB1-GS3 complex = complex of GS3 (Os03g0407400), RGB1

Genes (sub-pathways included) (171): A3A4X1, ARF11, ARF12, ARF13, ARF14, ARF15, ARF16, ARF17, ARF18, ARF2, ARF22, ARF23, ARF24, ARF3, ARF4, ARF7, ARF9, BHLH154, BKI1, BSK1-2, BSL1, BSL2, BZR1, BZR2, BZR4, CIN2, DEP1, DLT, FZP, G1L5, GF14A, GF14B, GF14C, GF14D, GF14E, GF14F, GF14G, GF14H, GIF1, GRF4, GRF6, GS5, GW2, GW7, IAA10, IAA11, IAA13, IAA17, IAA18, IAA19, IAA2, IAA20, IAA21, IAA25, IAA27, IAA3, IAA30, IAA4, IAA5, IAA7, IAA8, IAA9, IBH1, LAC13, LIC, LOC4326957, LOC4328856, LOC4329672, LOC4334141, LOC4335790, LOC4337192, LOC4337309, LOC4337873, LOC4338011, LOC4343736, LOC4343837, LOC4346133, LOC4350197, LOC9266624, LOC9269602, LOC_OS01G37800.1, LOC_OS06G35814.1, LOC_Os01g13520, LOC_Os02g52230, LOC_Os02g56580, LOC_Os03g08850, LOC_Os08g05820, LOC_Os09g29930, LOC_Os10g36390, LOC_Os12g04000, MADS1, MADS34, ORK1, Os01g0626400, Os01g0656400, Os01g0691700, Os02g0224200, Os03g0132800, Os03g0167700, Os03g0328000, Os03g0407400, Os03g0639300, Os03g0681800, Os03g0844500, Os04g0395600, Os04g0645100, Os05g0150500, Os05g0187500, Os05g0458600, Os06g0563300, Os07g0143200, Os07g0603300, Os08T0509600, Os08g0456600, Os09g0284200, Os09g0475400, Os10g0476600, Os10g0571300, Os11g0117500, Os11g0141000, Os11g0515500, Os12g0529400, Os12g0610200, PIL13, PIN1A, PIN1B, PIN1C, PIN3A, PIN3B, PIN5C, PIN9, PP2A1, PP2A2, PP2A4, Q0JPS3, Q259U8, Q5JL97, Q7Y0A8, RAC5, RAC6, RGB1, SCP26, SPL13, SPL14, SPL16, SRS5, TAWAWA1, TB1, TPR1, TPR2, TPR3, TUBA, WRKY18, WRKY78, miR156a, miR156b, miR156c, miR156d, miR156e, miR156f, miR156g, miR156h, miR156i, miR156j, miR156k, miR156l, miR396b, miR396c, miR396d, miR397a, miR397b
Oryza sativa Indica Group genes: BAK1, OsI_16145, OsI_21286, PP2A3

Pathway: Regulation of seed size
Plant Reactome R-OSA-9035605

Parent pathway: Seed development
Sub-pathways:
- Brassinosteroid signaling
- Regulation of seed width
- Regulation of seed length
- Regulation of seed thickness
- Panicle branching
- Auxin signalling

Rice endosperm occupies most of the space in rice seed. Many genetic regulators related to seed size control also determine endosperm size directly or indirectly (Zhou et al., 2013). Seed size is composed of three elements: seed length, width and thickness. miRNAs play important role in controlling rice seed size and panicle branching by targeting several transcription factors, e.g; GRFs and SPL genes. Three miRNAs, miR396, miR397 and miR156 are involved in this process (Tang et al., 2017). miRNA 156 targets SPL genes (SPL13, SPL14, SPL16), which inturn regulates various other downstream genes. miR397 regulated brassinosteroid mediated regulation of grain length and width via LAC gene. miR396 regulate growth regulating factors (GRF6 and GRF4), which controls panicle auxin mediated branching by controlling the expression of ARFs, MADS-box and TAW1 genes (Tang et al., 2017). in addition to miRNAs regulatory module, seed size is controlled by polygenes, and numerous QTLs associated with seed length, weight, thickness and seed filling. GS3, GW2, and GW5 are major negative regulators of seed size. GS3 is major loci for seed length and weight buit minor loci for seed width and thickness (Zhou et al., 2013). GW2, a RING-type protein with E3 ubiquitin ligase activity controls rice grain width and weight (Song et al., 2007). GW5 interacts with polyubiquitin and deletion of GW5 results in a significant increase in sink size owing to an increase of cell number (Weng et al., 2008). GIF1, FLO2, GS5 and GW8 are positive regulators of grain size. GIF1 encodes a cell-wall invertase, which is required for carbon partitioning during early grain filling, and enhanced expression of which results in increased grain size and yield (Wang et al., 2008). FLO2 is a tetratricopeptide repeat motif-con- taining protein and regulates grain size and starch quality by affecting the accumulation of storage substances in endosperm (She et al., 2010). GS5, a serine carboxypeptidase, is a positive regulator of grain size (Li et al., 2011). OsSPL16 is a positive regulator of cell proliferation and enhanced expression of which promotes cell division and grain filling, resulting in increased grain width and yield (Wang et al., 2012). OsWRKY78 also regulates rice endosperm size by affecting cell elongation (Zhang et al., 2011).
PMID: 28665396, 27250748, 26147619, 20547591, 22242012, 17408882, 24170127, 26434724, 19305410, 26936408, 20495564, 23873084, 27250749, 20495565, 24764504, 23267064, 26147620, 12581309, 27107174, 20395452, 19933267, 17417637, 20889913, 22729225, 18820698, 18604208, 25711711, 16453132, 28394310, 19015668, 20974950, 22019783, 28018389, 24118770, 21547461, 29487318, 22429805, 21585570, 21805338, 23582455